Relations of Homo sapiens SOSTDC1 in Comparative Toxicogenomics Database, through Pathway Commons
This database curates links between chemicals and genes. Its gene-to-gene pairs are inferred by rule, often only because both genes are linked to the same chemical, so the cited papers may not show a direct effect.

SOSTDC1 has its expression controlled by NOG [PMID 27188386]; PPARA [PMID 19710929]; TGFB1 [PMID 30165855].
SOSTDC1 is affected by 17alpha-ethynylestradiol [PMID 26865667]; 17beta-estradiol [PMID 14699072, 30165855]; Arsenic Trioxide [PMID 26705709]; CGP 52608 [PMID 28238834]; aflatoxin B1 [PMID 27153756]; all-trans-retinoic acid [PMID 21934132]; benzo[a]pyrene [PMID 27901495]; bisphenol A [PMID 31601247]; decabromodiphenyl ether [PMID 24834073]; dorsomorphin [PMID 27188386]; entinostat [PMID 26272509, 27188386]; fulvestrant [PMID 31601247]; genistein [PMID 26865667]; nickel atom [PMID 24768652, 25583101]; pirinixic acid [PMID 19710929]; sodium arsenite [PMID 34032870]; tamoxifen [PMID 14699072]; trichostatin A [PMID 24935251]; valproic acid [PMID 17963808, 23179753, 24383497, 24935251, 25979313, 26272509 and 2 more]; vorinostat [PMID 27188386]; zoledronic acid [PMID 24714768].
SOSTDC1 is in a complex with RORA.